CMP-3-deoxy-D-manno-octulosonate biosynthesis in Psychrobacter sp. (strain PRwf-1)

Class: Nucleotide-sugar biosynthesis

Sub-pathway: CMP-3-deoxy-D-manno-octulosonate from 3-deoxy-D-manno-octulosonate and CTP
Step 1 of 1: 3-deoxy-manno-octulosonate cytidylyltransferase, gene kdsB (PsycPRwf_1393), UniProt A5WF97, EC 2.7.7.38
  3-deoxy-alpha-D-manno-oct-2-ulosonate + CTP = CMP-3-deoxy-beta-D-manno-octulosonate + diphosphate [RHEA:23448]
  Location: Cytoplasm
  Function: Activates KDO (a required 8-carbon sugar) for incorporation into bacterial lipopolysaccharide in Gram-negative bacteria.
  Evidence for the pathway: by sequence model
